Hippocalcin-like protein 1 (gene HPCAL1, UniProt P29105, BMDBP02738)

Organism: Bos taurus
Type: enzyme
General function: Involved in calcium ion binding
Specific function: May be involved in the calcium-dependent regulation of rhodopsin phosphorylation.

Associated metabolites:
Calcium